2-acetyltributylcitrate
Oryctolagus cuniculus, Comparative Toxicogenomics Database, MeSH C014953

2-acetyltributylcitrate results in increased activity of protein:
- NR1I2 (PMID 21742782)
